MNXR166089: deacetyl-[citrate-(pro-3S)-lyase] S-acetyltransferase

Reaction: holo-[citrate lyase ACP] (MNXM1089939) + S-acetylphosphopantotheine (MNXM7752) = acetyl-[citrate lyase ACP] (MNXM1090708) + (R)-4'-phosphopantetheine (MNXM373)
Not balanced or not checked.
Compounds:
- holo-[citrate lyase ACP] (MNXM1089939; rheaG:10158)
- S-acetylphosphopantotheine (MNXM7752; chebi:58555), C13H23N2O8PS, charge -2, SMILES CC(=O)SCCNC(=O)CCNC(=O)C(O)C(C)(C)COP(=O)([O-])[O-]
- acetyl-[citrate lyase ACP] (MNXM1090708; rheaG:13710)
- (R)-4'-phosphopantetheine (MNXM373; chebi:61723), C11H21N2O7PS, charge -2, SMILES CC(C)(COP(=O)([O-])[O-])[C@@H](O)C(=O)NCCC(=O)NCCS
EC numbers: 2.3.1.49 (deacetyl-[citrate-(pro-3S)-lyase] S-acetyltransferase)

The same reaction in each source database:
- Rhea 20393: S-acetylphosphopantotheine + holo-[citrate lyase ACP] = acetyl-[citrate lyase ACP] + (R)-4'-phosphopantetheine
